Organism: Homo sapiens
Category: Drug Action

Summary
Vidarabine is an antiviral agent used to treat various viral infections. It has some antineoplastic properties and has broad spectrum activity against DNA viruses in cell cultures and significant antiviral activity against infections caused by a variety of viruses such as the herpes viruses, the vaccinia VIRUS and varicella zoster virus. Vidarabine stops replication of herpes viral DNA by either competitive inhibition of viral DNA polymerase, and consequently or incorporation into and termination of the growing viral DNA chain. Vidarabine is sequentially phosphorylated by kinases to the triphosphate ara-ATP, which is the active form of vidarabine that acts as both an inhibitor and a substrate of viral DNA polymerase.Ara-ATP inhibits the activity of DNA polymerase by competing with its substrate dATP. Ara-ATP also gets incorporated into viral DNA, but since it lacks the 3'-OH group which is needed to form the 5′ to 3′ phosphodiester linkage essential for DNA chain elongation, this causes DNA chain termination, preventing the growth of viral DNA.

Proteins
Nucleoside diphosphate kinase A (NME1, P15531); Thymidine kinase

Genes in the diagram
CDR20291_0805

Compounds and other labels in the diagram
Magnesium; Phosphate; Pyrophosphate; Vidarabine

References
PMID 16797734, PMID 21116410, PMID 29126136, PMID 2509941, PMID 1851158, PMID 7916650

Pathway: Vidarabine Action Pathway (SMP0125874, PW127446)